tmem165 (ZFIN:ZDB-GENE-030131-3222)
Organism: Danio rerio
Type: Gene Ontology causal activity model

Annotated activities:
- tmem165 acts causally upstream of or within embryonic viscerocranium morphogenesis [mutant phenotype: PMID 25609749]
- tmem165 acts causally upstream of or within cartilage development [mutant phenotype: PMID 25609749]
- tmem165 acts causally upstream of or within protein N-linked glycosylation [mutant phenotype: PMID 25609749]
- tmem165 acts causally upstream of or within chondrocyte differentiation [mutant phenotype: PMID 25609749]
- tmem165 acts causally upstream of or within cartilage morphogenesis [mutant phenotype: PMID 25609749]
- tmem165 acts causally upstream of or within osteoblast differentiation [mutant phenotype: PMID 25609749]